A KEGG ortholog group

Pathways:
Homologous recombination (map03440)
Fanconi anemia pathway (map03460)

Functional classification:
KEGG Orthology (KO) > Brite Hierarchies > Protein families: genetic information processing > DNA repair and recombination proteins
DNA repair and recombination proteins > Eukaryotic type > DSBR (double strand breaks repair) > HR (homologous recombination) > Other HR factors

This ortholog is crossover junction endonuclease MUS81.
KEGG ortholog K08991
Symbol: MUS81
EC: 3.1.22.-

Genes in model organisms:
Homo sapiens (human): MUS81
Mus musculus (house mouse): Mus81
Drosophila melanogaster (fruit fly): mus81
Caenorhabditis elegans (nematode): mus-81
Saccharomyces cerevisiae (budding yeast): MUS81
Arabidopsis thaliana (thale cress): MUS81, AT5G39770
Rattus norvegicus (rat): Mus81
Danio rerio (zebrafish): mus81
Schizosaccharomyces pombe (fission yeast): mus81
Oryza sativa japonica (Japanese rice): ERCC4

Cross-references:
GO: 0008821

References:
Chen XB et al. Human Mus81-associated endonuclease cleaves Holliday junctions in vitro. Mol Cell 8:1117-27 (2001) doi:10.1016/s1097-2765(01)00375-6
Osman F and Whitby MC. Exploring the roles of Mus81-Eme1/Mms4 at perturbed replication forks. DNA Repair (Amst) 6:1004-17 (2007) doi:10.1016/j.dnarep.2007.02.019
Ciccia A et al. Structural and functional relationships of the XPF/MUS81 family of proteins. Annu Rev Biochem 77:259-87 (2008) doi:10.1146/annurev.biochem.77.070306.102408
